Ortholog: serine/threonine kinase 16
KEGG ortholog K08856
Symbol: STK16
EC: 2.7.11.1

## Functional classification
KEGG Orthology (KO) > Brite Hierarchies > Protein families: metabolism > Protein kinases
Enzymes > 2. Transferases > 2.7  Transferring phosphorus-containing groups > 2.7.11  Protein-serine/threonine kinases > 2.7.11.1  non-specific serine/threonine protein kinase
Protein kinases > Serine/threonine kinases: Other > NAK family [OT]

## Genes in model organisms
Homo sapiens (human): STK16
Mus musculus (house mouse): Stk16
Drosophila melanogaster (fruit fly): CG1227
Caenorhabditis elegans (nematode): D2045.7
Saccharomyces cerevisiae (budding yeast): ENV7
Arabidopsis thaliana (thale cress): PK3
Rattus norvegicus (rat): Stk16
Danio rerio (zebrafish): stk16
Schizosaccharomyces pombe (fission yeast): ppk13
Oryza sativa japonica (Japanese rice): 4346472, 4346899

## References
Kurioka K et al. Molecular cloning and characterization of a novel protein serine/threonine kinase highly expressed in mouse embryo. Biochim Biophys Acta 1443:275-84 (1998) PMID:9878782
